Relations of Homo sapiens COX10 in HumanCyc, through Pathway Commons
These relations were computed from reaction records, so a cited paper may support only one of the underlying steps.

COX10 catalyses a step that follows the step catalysed by FDPS [PMID 7295734, 8078902, 12928484]; FECH [PMID 3327432, 8078902, 8276824, 9177788, 11175906, 12928484 and 1 more]; GGPS1 [PMID 8078902, 12928484, 16698791].
COX10 catalyses a step that precedes the step catalysed by COX15 [PMID 8078902, 9177788, 9878253, 12474143, 12928484, 15235026 and 2 more].